Organism: Homo sapiens

Steps (the source gives no order; links and order are inferred where one step's product is used by another):

(1) Complex assembly
Inputs: I-afadin (AFDN) [plasma membrane] + nectin-1 (NECTIN1) [integral to membrane]
Outputs: nectin-1/I-afadin [integral to membrane]
Where:
  nectin-1/I-afadin = complex of I-afadin (AFDN), nectin-1 (NECTIN1)
References, PMID: 10225955
Followed by: step 2

(2) Complex assembly
Inputs: 2 nectin-1/I-afadin
Outputs: nectin-1(dimer)/I-afadin/I-afadin
Compartment: integral to membrane
Where:
  nectin-1(dimer)/I-afadin/I-afadin = complex of 2 I-afadin (AFDN), 2 nectin-1 (NECTIN1)
References, PMID: 10744716
Followed by: step 3, step 8, step 10

(3) Complex assembly
Inputs: 2 nectin-1(dimer)/I-afadin/I-afadin [integral to membrane]
Outputs: nectin-1(dimer)/I-afadin/I-afadin/nectin-1(dimer)/I-afadin/I-afadin [cell-cell junction]
Where:
  nectin-1(dimer)/I-afadin/I-afadin/nectin-1(dimer)/I-afadin/I-afadin = complex of 4 I-afadin (AFDN), 4 nectin-1 (NECTIN1)
References, PMID: 10225955
Followed by: step 4

(4) Transport
Inputs: E-cadherin/beta catenin/alpha catenin {form 1} [basolateral plasma membrane]
Outputs: E-cadherin/beta catenin/alpha catenin {form 1} [cell-cell junction]
Enzyme or catalyst: nectin-1(dimer)/I-afadin/I-afadin/nectin-1(dimer)/I-afadin/I-afadin [cell-cell junction]
Where:
  E-cadherin/beta catenin/alpha catenin {form 1} = complex of E-cadherin (CDH1), alpha catenin (CTNNA1), beta catenin (CTNNB1)
References, PMID: 10974003
Followed by: step 40

(5) Complex assembly
Inputs: I-afadin (AFDN) [plasma membrane] + nectin-3 (NECTIN3) [integral to membrane]
Outputs: nectin-3/I-afadin [integral to membrane]
Where:
  nectin-3/I-afadin = complex of I-afadin (AFDN), nectin-3 (NECTIN3)
References, PMID: 18505795, 11024295
Followed by: step 6

(6) Complex assembly
Inputs: 2 nectin-3/I-afadin
Outputs: nectin-3(dimer)/I-afadin/I-afadin
Compartment: integral to membrane
Where:
  nectin-3(dimer)/I-afadin/I-afadin = complex of 2 I-afadin (AFDN), 2 nectin-3 (NECTIN3)
References, PMID: 10744716
Followed by: step 11, step 41, step 7, step 10

(7) Complex assembly
Inputs: nectin-3(dimer)/I-afadin/I-afadin [integral to membrane] + Necl-5(dimer) [integral to membrane]
Outputs: nectin-3(dimer)/I-afadin/I-afadin/Necl-5(dimer) [cell-cell junction]
Where:
  Necl-5(dimer) = complex of 2 Necl-5 (PVR)
  nectin-3(dimer)/I-afadin/I-afadin/Necl-5(dimer) = complex of 2 I-afadin (AFDN), 2 nectin-3 (NECTIN3), 2 Necl-5 (PVR)
References, PMID: 16216929, 16128743
Followed by: step 8, step 9

(8)
Inputs: nectin-1(dimer)/I-afadin/I-afadin [integral to membrane] + nectin-3(dimer)/I-afadin/I-afadin/Necl-5(dimer) [cell-cell junction]
Outputs: nectin-3(dimer)/I-afadin/I-afadin/nectin-1(dimer)/I-afadin/I-afadin [cell-cell junction] + Necl-5(dimer) [integral to membrane]
Where:
  nectin-3(dimer)/I-afadin/I-afadin/nectin-1(dimer)/I-afadin/I-afadin = complex of 2 nectin-1 (NECTIN1), 4 I-afadin (AFDN), 2 nectin-3 (NECTIN3)
References, PMID: 16216929
Followed by: step 19, step 7

(9)
Inputs: Src {inactive}
Outputs: Src {active, O4'-phospho-L-tyrosine at 419} [cell-cell junction]
Enzyme or catalyst: nectin-3(dimer)/I-afadin/I-afadin/Necl-5(dimer) [cell-cell junction]
References, PMID: 16128743
Followed by: step 26, step 21, step 31

(10) Complex assembly
Inputs: nectin-1(dimer)/I-afadin/I-afadin [integral to membrane] + nectin-3(dimer)/I-afadin/I-afadin [integral to membrane]
Outputs: nectin-3(dimer)/I-afadin/I-afadin/nectin-1(dimer)/I-afadin/I-afadin [cell-cell junction]
References, PMID: 10744716, 11544254
Followed by: step 19

(11) Complex assembly
Inputs: 2 nectin-3(dimer)/I-afadin/I-afadin [integral to membrane]
Outputs: nectin-3(dimer)/I-afadin/I-afadin/nectin-3(dimer)/I-afadin/I-afadin [cell-cell junction]
Where:
  nectin-3(dimer)/I-afadin/I-afadin/nectin-3(dimer)/I-afadin/I-afadin = complex of 4 I-afadin (AFDN), 4 nectin-3 (NECTIN3)
References, PMID: 10744716
Followed by: step 12, step 16, step 14

(12)
Inputs: PI3K {inactive}
Outputs: PI3K {active, form 1} [plasma membrane]
Enzyme or catalyst: PDGF-BB/PDGFRB (dimer) {active, form 1} [integral to membrane] | nectin-3(dimer)/I-afadin/I-afadin/nectin-3(dimer)/I-afadin/I-afadin [cell-cell junction]
Where:
  PI3K {inactive} = complex of P110-alpha (PIK3CA), PIK3R1
  PI3K {active, form 1} = complex of P110-alpha (PIK3CA), PIK3R1
  PDGF-BB/PDGFRB (dimer) {active, form 1} = complex of 2 PDGFB, 2 PDGFRB {O4'-phospho-L-tyrosine at 579, O4'-phospho-L-tyrosine at 581, O4'-phospho-L-tyrosine at 716, O4'-phospho-L-tyrosine at 740, O4'-phospho-L-tyrosine at 751, O4'-phospho-L-tyrosine at 763, O4'-phospho-L-tyrosine at 771, O4'-phospho-L-tyrosine at 775, O4'-phospho-L-tyrosine at 857, O4'-phospho-L-tyrosine at 1009, O4'-phospho-L-tyrosine at 1021}
References, PMID: 18505795
Followed by: step 13

(13) Complex assembly
Inputs: PI3K {active, form 1}
Compartment: plasma membrane
References, PMID: 18505795

(14)
Inputs: PTPRM {inactive}
Outputs: PTPRM {active}
Compartment: cell-cell junction
Enzyme or catalyst: nectin-3(dimer)/I-afadin/I-afadin/nectin-3(dimer)/I-afadin/I-afadin
Activated by: the process adherens junction assembly
References, PMID: 17965016
Followed by: step 15

(15)
Inputs: PIP5K1C {active, phosphorylated residue}
Outputs: PIP5K1C {inactive} [cell-cell junction]
Enzyme or catalyst: PTPRM {active} [cell-cell junction]
References, PMID: 17965016

(16) Complex assembly
Inputs: JAM-A (F11R) + CLDN1
Outputs: JAM-A/CLDN1 [apicolateral plasma membrane]
Enzyme or catalyst: nectin-3(dimer)/I-afadin/I-afadin/nectin-3(dimer)/I-afadin/I-afadin [cell-cell junction]
Where:
  JAM-A/CLDN1 = complex of JAM-A (F11R), CLDN1
References, PMID: 18547333, 12400007

(17) Transport
Inputs: Talin (TLN1) [cytoplasm]
Outputs: Talin (TLN1) [cell-cell junction]
Enzyme or catalyst: PIP5K1C {active, phosphorylated residue}
References, PMID: 17965016
Followed by: step 18

(18) Complex assembly
Inputs: Talin (TLN1) + alphav/beta3 Integrin {inactive}
Outputs: alphav/beta3 Integrin/Talin
Compartment: cell-cell junction
Where:
  alphav/beta3 Integrin {inactive} = complex of beta3 Integrin (ITGB3), alphaV Integrin (ITGAV)
  alphav/beta3 Integrin/Talin = complex of beta3 Integrin (ITGB3), alphaV Integrin (ITGAV), Talin (TLN1)
References, PMID: 14526080
Followed by: step 19

(19)
Inputs: FAK (PTK2) {inactive}
Outputs: FAK (PTK2) {active, O4'-phospho-L-tyrosine at 397} [cell-cell junction]
Enzyme or catalyst: nectin-3(dimer)/I-afadin/I-afadin/nectin-1(dimer)/I-afadin/I-afadin [cell-cell junction] | alphav/beta3 Integrin/Talin [cell-cell junction]
References, PMID: 16679515
Followed by: step 20

(20) Transport with reaction
Inputs: Src {inactive} [cytoplasm]
Outputs: Src {active, O4'-phospho-L-tyrosine at 419} [cell-cell junction]
Enzyme or catalyst: FAK (PTK2) {active, O4'-phospho-L-tyrosine at 397} [cell-cell junction]
References, PMID: 16679515, 15277544, 15485841
Followed by: step 26, step 21, step 31

(21)
Inputs: Crk
Outputs: Crk {active}
Compartment: cell-cell junction
Enzyme or catalyst: Src {active, O4'-phospho-L-tyrosine at 419}
References, PMID: 15504743
Followed by: step 22

(22)
Inputs: C3G (RAPGEF1) {inactive}
Outputs: C3G (RAPGEF1) {active}
Compartment: cell-cell junction
Enzyme or catalyst: Crk {active}
References, PMID: 15504743
Followed by: step 23

(23)
Inputs: RAP1/GDP {inactive} + GTP
Outputs: Rap1/GTP {active} [cell-cell junction] + GDP
Enzyme or catalyst: C3G (RAPGEF1) {active} [cell-cell junction]
Where:
  RAP1/GDP {inactive} = complex of GDP, RAP1
  RAP1 = any of RAP1B, RAP1A
  Rap1/GTP {active} = complex of RAP1, GTP
References, PMID: 15504743, 16472674
Followed by: step 27, step 24

(24) Complex assembly
Inputs: Rap1/GTP {active} + I-afadin (AFDN)
Outputs: Rap1/GTP/I-afadin
Compartment: cell-cell junction
Where:
  Rap1/GTP/I-afadin = complex of I-afadin (AFDN), RAP1, GTP
References, PMID: 15857834
Followed by: step 25

(25) Complex assembly
Inputs: Rap1/GTP/I-afadin
Compartment: cell-cell junction

(26) Transport with reaction
Inputs: FRG (FARP2) [cytoplasm]
Outputs: FRG (FARP2) {O4'-phospho-L-tyrosine} [cell-cell junction]
Enzyme or catalyst: Src {active, O4'-phospho-L-tyrosine at 419} [cell-cell junction]
References, PMID: 15277544
Followed by: step 27

(27)
Inputs: FRG (FARP2) {O4'-phospho-L-tyrosine}
Outputs: FRG (FARP2) {active, O4'-phospho-L-tyrosine}
Compartment: cell-cell junction
Enzyme or catalyst: Rap1/GTP {active}
References, PMID: 12694536, 15277544, 15504743
Followed by: step 28

(28)
Inputs: CDC42/GDP {inactive} [cell-cell junction] + GTP
Outputs: CDC42/GTP {active} [cell-cell junction] + GDP
Enzyme or catalyst: FRG (FARP2) {active, O4'-phospho-L-tyrosine} [cell-cell junction]
Where:
  CDC42/GDP {inactive} = complex of CDC42, GDP
  CDC42/GTP {active} = complex of CDC42, GTP
References, PMID: 15504743
Followed by: step 29, step 32, step 30, positive regulation of JNK cascade

(29) Complex assembly
Inputs: CDC42/GTP {active}
Compartment: cell-cell junction

(30) Complex assembly
Inputs: CDC42/GTP {active} [cell-cell junction] + filamentous actin + IQGAP1
Outputs: CDC42/GTP/IQGAP1/filamentous actin [cell-cell junction]
Where:
  CDC42/GTP/IQGAP1/filamentous actin = complex of CDC42, filamentous actin, IQGAP1, GTP
References, PMID: 15263019, 12687012

(31)
Inputs: VAV2
Outputs: VAV2 {O4'-phospho-L-tyrosine} [cell-cell junction]
Enzyme or catalyst: Src {active, O4'-phospho-L-tyrosine at 419} [cell-cell junction]
References, PMID: 15277544, 15485841
Followed by: step 32

(32)
Inputs: VAV2 {O4'-phospho-L-tyrosine}
Outputs: VAV2 {active, O4'-phospho-L-tyrosine}
Compartment: cell-cell junction
Enzyme or catalyst: CDC42/GTP {active}
References, PMID: 15485841
Followed by: step 33

(33)
Inputs: GTP + RAC1/GDP {inactive, form 1} [cell-cell junction]
Outputs: RAC1/GTP {active, form 1} [cell-cell junction] + GDP
Enzyme or catalyst: VAV2 {active, O4'-phospho-L-tyrosine} [cell-cell junction]
Where:
  RAC1/GDP {inactive, form 1} = complex of Rac1, GDP
  RAC1/GTP {active, form 1} = complex of Rac1, GTP
References, PMID: 16128743, 15485841
Followed by: step 34, step 35, positive regulation of lamellipodium assembly

(34) Complex assembly
Inputs: RAC1/GTP {active, form 1} [cell-cell junction] + filamentous actin + IQGAP1
Outputs: RAC1/GTP/IQGAP1/filamentous actin [cell-cell junction]
Where:
  RAC1/GTP/IQGAP1/filamentous actin = complex of Rac1, filamentous actin, IQGAP1, GTP
References, PMID: 15263019

(35) Complex assembly
Inputs: RAC1/GTP {active, form 1}
Compartment: cell-cell junction

(36) Complex assembly
Inputs: I-afadin (AFDN) [plasma membrane] + nectin-2 (NECTIN2) [integral to membrane]
Outputs: nectin-2/I-afadin [integral to membrane]
Where:
  nectin-2/I-afadin = complex of I-afadin (AFDN), nectin-2 (NECTIN2)
References, PMID: 10225955
Followed by: step 37

(37) Complex assembly
Inputs: 2 nectin-2/I-afadin
Outputs: nectin-2(dimer)/I-afadin/I-afadin
Compartment: integral to membrane
Where:
  nectin-2(dimer)/I-afadin/I-afadin = complex of 2 I-afadin (AFDN), 2 nectin-2 (NECTIN2)
References, PMID: 12054561, 9845526
Followed by: step 41, step 38

(38) Complex assembly
Inputs: 2 nectin-2(dimer)/I-afadin/I-afadin [integral to membrane]
Outputs: nectin-2(dimer)/I-afadin/I-afadin/nectin-2(dimer)/I-afadin/I-afadin [cell-cell junction]
Where:
  nectin-2(dimer)/I-afadin/I-afadin/nectin-2(dimer)/I-afadin/I-afadin = complex of 4 I-afadin (AFDN), 4 nectin-2 (NECTIN2)
References, PMID: 10617658, 12054561, 9845526, 10744716
Followed by: step 39

(39) Transport
Inputs: E-cadherin/beta catenin/alpha catenin {form 1} [basolateral plasma membrane]
Outputs: E-cadherin/beta catenin/alpha catenin {form 1} [cell-cell junction]
Enzyme or catalyst: nectin-2(dimer)/I-afadin/I-afadin/nectin-2(dimer)/I-afadin/I-afadin [cell-cell junction]
References, PMID: 10974003
Followed by: step 40

(40) Complex assembly
Inputs: E-cadherin/beta catenin/alpha catenin {form 1}
Compartment: cell-cell junction

(41) Complex assembly
Inputs: nectin-2(dimer)/I-afadin/I-afadin [integral to membrane] + nectin-3(dimer)/I-afadin/I-afadin [integral to membrane]
Outputs: nectin-3(dimer)/I-afadin/I-afadin/nectin-2(dimer)/I-afadin/I-afadin [cell-cell junction]
Where:
  nectin-3(dimer)/I-afadin/I-afadin/nectin-2(dimer)/I-afadin/I-afadin = complex of 4 I-afadin (AFDN), 2 nectin-3 (NECTIN3), 2 nectin-2 (NECTIN2)
References, PMID: 10744716

Participating genes (30): AFDN, CDC42, CDH1, CLDN1, CRK, CTNNA1, CTNNB1, F11R, FARP2, IQGAP1, ITGAV, ITGB3, NECTIN1, NECTIN2, NECTIN3, PDGFB, PDGFRB, PIK3CA, PIK3R1, PIP5K1C, PTK2, PTPRM, PVR, RAC1, RAP1A, RAP1B, RAPGEF1, SRC, TLN1, VAV2

These steps make up the pathway: Nectin adhesion pathway
NCI-Nature Pathway Interaction Database nectin_pathway

Outcomes:
- positive regulation of lamellipodium assembly: activated by: RAC1/GTP {active, form 1}
- positive regulation of JNK cascade: activated by: CDC42/GTP {active}